Curated chemical-gene interactions, Comparative Toxicogenomics Database
Organism: Homo sapiens

The compound results in increased cleavage of protein:
- FGA, FGB, FGG (PMID 30471431)

The compound results in decreased activity of protein:
- F10 (PMID 30471431)

The compound results in increased activity of protein:
- F10 (PMID 29462691)

Interactions in context:
- the compound results in increased cleavage of [FGA protein binds to FGB protein binds to FGG protein] (PMID 29462691)

Effects on cell and tissue processes:
- Calcium affects the reaction [the compound results in increased blood coagulation, fibrin clot formation] (PMID 30471431)
- Calcium affects the reaction [[the compound results in increased positive regulation of coagulation] which results in increased blood coagulation, fibrin clot formation] (PMID 30471431)
- [the compound results in increased positive regulation of coagulation] which results in increased blood coagulation, fibrin clot formation (PMID 30471431)
- caffeic acid inhibits the reaction [the compound results in increased cellular response to DNA damage stimulus], in Blood, Leukocytes (PMID 31714652)
- the compound results in increased cellular response to DNA damage stimulus, in Blood, Leukocytes (PMID 31714652)
- syringic acid inhibits the reaction [the compound results in increased cellular response to DNA damage stimulus], in Blood, Leukocytes (PMID 31714652)
- the compound results in increased negative regulation of coagulation, in Plasma (PMID 30471431)
- [the compound results in increased negative regulation of coagulation] which results in decreased activity of F10 protein (PMID 30471431)
- the compound results in increased positive regulation of blood coagulation, common pathway, in Plasma (PMID 29462691)
- the compound results in increased positive regulation of coagulation, in Plasma (PMID 30471431)

Compound: Snake Venoms (MeSH D012910)
